Relations between molecules in a Homo sapiens pathway from PathBank.
These relations were computed from reaction records, so a cited paper may support only one of the underlying steps.

ACAA2 catalyses a step that precedes the step catalysed by ACADL [PMID 1047780, 4721607, 7775433, 7923814, 8241273, 8973539 and 7 more]; ACADM [PMID 1047780, 1730577, 1912723, 2565344, 3035565, 7318031 and 23 more]; ACADSB [PMID 1047780, 2565344, 3035565, 7698750, 7923814, 8276399 and 12 more]; ACADS [PMID 2565344, 3035565, 7649996, 7698750, 7775433, 7923814 and 15 more]; ACAT1 [PMID 676035, 3709573, 4721607, 7649996, 7775433, 7923814 and 14 more]; ACSS3 [PMID 4721607, 8241273, 16788062, 17762044]; HADHA [PMID 1550553, 4721607, 8241273]; HADHB [PMID 1550553, 3597357, 4062874, 4721607, 7649996, 7775433 and 18 more]; HADH, HSD17B10 [PMID 7567999, 7649996, 7775433, 7846063, 7923814, 7946524 and 13 more].
ACADL catalyses a step that precedes the step catalysed by ACAA2 [PMID 1047780, 4721607, 7775433, 7923814, 8241273, 8973539 and 9 more]; ACADM [PMID 1047780, 1730577, 1912723, 2565344, 3035565, 7318031 and 15 more]; ACADSB [PMID 1047780, 2565344, 3035565, 7698750, 8276399, 8973539 and 9 more]; ACADS [PMID 1047780, 2565344, 3035565, 7698750, 8276399, 8973539 and 10 more]; ACAT1 [PMID 20167786, 34289383]; ECHS1 [PMID 1047780, 1540149, 1730577, 1912723, 7318031, 7775433 and 13 more].
ACADM catalyses a step that precedes the step catalysed by ACAA2 [PMID 1047780, 2565344, 3035565, 3597357, 4062874, 7649996 and 16 more]; ACADL [PMID 1047780, 8973539, 9469587, 9819701, 10407780, 11135616 and 1 more]; ACADSB [PMID 1047780, 2565344, 3035565, 7698750, 8276399, 8973539 and 10 more]; ACADS [PMID 1047780, 2565344, 3035565, 7698750, 8276399, 8973539 and 9 more]; ACAT1 [PMID 676035, 2565344, 3035565, 9819701, 20195903, 20490924]; ECHS1 [PMID 1047780, 2565344, 3035565, 3597357, 7558027, 7698750 and 19 more].
ACADS catalyses a step that precedes the step catalysed by ACAA2 [PMID 2565344, 3035565, 3597357, 4062874, 7649996, 7775433 and 13 more]; ACADL; ACADM [PMID 2565344, 3035565, 7698750, 8276399, 12359132, 12359260 and 3 more]; ACADSB [PMID 2565344, 3035565, 7698750, 8276399, 12359132, 12359260 and 1 more]; ACAT1 [PMID 676035, 2565344, 3035565, 20195903, 20490924]; ECHS1 [PMID 2565344, 3035565, 3597357, 7558027, 7698750, 8276399 and 9 more].
ACADSB catalyses a step that precedes the step catalysed by ACAA2 [PMID 1047780, 7923814, 8973539, 9469587, 9568246, 9819701 and 5 more]; ACADL [PMID 1047780, 8973539, 9469587, 9819701, 10407780, 11135616 and 1 more]; ACADM [PMID 1047780, 1730577, 1912723, 2565344, 3035565, 7318031 and 14 more]; ACADS [PMID 1047780, 2565344, 3035565, 7698750, 8276399, 8973539 and 9 more]; ACAT1; ECHS1 [PMID 1047780, 1730577, 1912723, 1988037, 2112956, 2565344 and 21 more].
ACAT1 catalyses a step that precedes the step catalysed by ACAA2 [PMID 676035, 3597357, 3709573, 4062874, 4721607, 7649996 and 17 more]; ACADSB [PMID 676035, 2565344, 3035565, 7698750, 8276399, 12359132 and 2 more]; ACSS3 [PMID 16788062, 17371050, 17762044, 20167786, 34289383]; HADHA [PMID 1550553, 20167786, 34289383]; HADHB [PMID 676035, 1550553, 3597357, 4062874, 7639525, 7649996 and 19 more]; HADH [PMID 676035, 17143551, 17143552, 20195903, 20490924]; HSD17B10 [PMID 676035, 12872843, 17143551, 17143552].
ACSS3 catalyses a step that precedes the step catalysed by ACAA2 [PMID 4721607, 8241273, 16788062, 17762044]; ACADL, ACADM [PMID 7061426, 7150652, 8717435, 11768308, 16906315]; ACADS, ACADSB, HADHA, HADHB.
ECHS1 catalyses a step that precedes the step catalysed by ACADL [PMID 1047780, 7775433, 7923814, 8973539, 9469587, 9568246 and 5 more]; ACADM [PMID 1047780, 2565344, 3035565, 7698750, 7923814, 8188708 and 15 more]; ACADSB [PMID 1047780, 2565344, 3035565, 7698750, 7923814, 8276399 and 12 more]; ACADS [PMID 2565344, 3035565, 7698750, 8188708, 8276399, 11580916 and 5 more]; HADHA [PMID 1121275]; HADHB [PMID 3597357, 4062874, 7558027, 7649996, 7775433, 7846063 and 20 more]; HADH [PMID 1121275, 2817332, 4452359, 6137188, 7558027, 7567999 and 27 more]; HSD17B10 [PMID 1121275, 4452359, 6137188, 7558027, 7567999, 7649996 and 26 more].
HADH catalyses a step that precedes the step catalysed by ACAA2 [PMID 2817332, 3597357, 4062874, 7567999, 7649996, 7775433 and 21 more]; ACAT1 [PMID 676035, 3709573, 8687463, 10231530, 17143551, 17143552 and 2 more]; ECHS1 [PMID 1730577, 1912723, 4452359, 6137188, 7318031, 7558027 and 27 more]; HADHA [PMID 1550553, 8687463]; HADHB [PMID 1550553, 2817332, 3597357, 4062874, 7558027, 7567999 and 27 more]; HSD17B10 [PMID 4452359, 6137188, 7567999, 7834997, 8962082, 11750882].
HADHA catalyses a step that precedes the step catalysed by ACAA2 [PMID 1550553, 4721607, 8241273, 18371312]; ACADL [PMID 1540149, 1550553, 13295225, 19737925]; ACADM, ACADS [PMID 1550553, 3597357, 13295225]; ACADSB, ECHS1; ACAT1 [PMID 1550553, 3709573, 17371050, 19737925, 20167786, 34289383]; ACSS3 [PMID 16788062, 17762044, 19737925]; HADH [PMID 2817332, 10231530]; HSD17B10 [PMID 9553139].
HADHB catalyses a step that precedes the step catalysed by ACAA2 [PMID 1550553, 3597357, 4062874, 4721607, 7649996, 7775433 and 17 more]; ACADL [PMID 1047780, 1540149, 1550553, 7775433, 7923814, 8973539 and 9 more]; ACADM [PMID 1047780, 1550553, 1730577, 2565344, 3035565, 3597357 and 23 more]; ACADSB [PMID 1047780, 2565344, 3035565, 7698750, 7923814, 8276399 and 10 more]; ACADS [PMID 1550553, 2565344, 3035565, 3597357, 7649996, 7698750 and 18 more]; ACAT1 [PMID 676035, 1550553, 3709573, 7649996, 7775433, 7923814 and 17 more]; ACSS3 [PMID 16788062, 17762044, 19737925]; ECHS1 [PMID 1730577, 3597357, 4062874, 7558027, 7649996, 7775433 and 20 more]; HADH [PMID 7558027, 7567999, 7649996, 7775433, 7846063, 7923814 and 20 more]; HSD17B10 [PMID 7558027, 7567999, 7649996, 7775433, 7846063, 7923814 and 19 more].
HSD17B10 catalyses a step that precedes the step catalysed by ACAA2 [PMID 7567999, 7649996, 7775433, 7846063, 7923814, 7946524 and 15 more]; ACAT1 [PMID 676035, 5725512, 12696021, 12872843, 15342248, 17143551 and 2 more]; ECHS1 [PMID 4452359, 6137188, 7558027, 7567999, 7649996, 7775433 and 23 more]; HADHA; HADHB [PMID 7558027, 7567999, 7649996, 7775433, 7846063, 7923814 and 20 more]; HADH [PMID 4452359, 6137188, 7567999, 7834997, 8962082, 11750882].
Coenzyme A is consumed under control of ACAA2, ACAT1, ACSS3.
Each of acetoacetyl-CoA, acetyl-CoA is consumed under control of ACAA2, ACAT1.
water is consumed under control of ECHS1.
Each of hydron, NAD(+), NADH is consumed under control of HADH, HADHA, HADHB, HSD17B10.
(R)-3-hydroxybutanoyl-CoA is consumed under control of ECHS1, HADH, HSD17B10.
crotonoyl-CoA is consumed under control of ACADL, ACADM, ACADS, ACADSB, ECHS1.
hexanoyl-CoA is consumed under control of ACADL, ACADM, ACADS, ACADSB.
3-oxohexanoyl-CoA is consumed under control of HADHA, HADHB [PMID 1550553]; HADH, HSD17B10.
(S)-3-hydroxyhexanoyl-CoA is consumed under control of ECHS1, HADHA, HADHB, HSD17B10; HADH [PMID 8687463].
trans-hex-2-enoyl-CoA is consumed under control of ECHS1 [PMID 20195903, 20490924].
hexanoic acid is consumed under control of ACSS3.
butyryl-CoA(4-) is consumed under control of ACAA2 [PMID 20195903, 20490924]; ACADL, ACAT1; ACADM, ACADSB [PMID 2565344]; ACADS [PMID 2565344, 3597357, 13295225, 20195903, 20490924].
Coenzyme A is used to produce acetyl-CoA, adenosine 5'-monophosphate, hexanoyl-CoA.
acetoacetyl-CoA is used to produce acetyl-CoA.
acetyl-CoA is used to produce 3-oxohexanoyl-CoA, Coenzyme A.
water is used to produce (R)-3-hydroxybutanoyl-CoA, (S)-3-hydroxyhexanoyl-CoA.
Each of hydron, NADH, 3-oxohexanoyl-CoA is used to produce (S)-3-hydroxyhexanoyl-CoA, NAD(+).
(R)-3-hydroxybutanoyl-CoA is used to produce NADH, acetoacetyl-CoA, crotonoyl-CoA, hydron, water.
crotonoyl-CoA is used to produce (R)-3-hydroxybutanoyl-CoA, butyryl-CoA(4-).
NAD(+) is used to produce 3-oxohexanoyl-CoA, NADH, acetoacetyl-CoA, hydron.
hexanoyl-CoA is used to produce trans-hex-2-enoyl-CoA [PMID 1774065, 3597357, 6240978, 7876265, 12654921, 17603022].
(S)-3-hydroxyhexanoyl-CoA is used to produce NADH, hydron, trans-hex-2-enoyl-CoA, water; 3-oxohexanoyl-CoA [PMID 1550553, 1651711, 7150615, 8188243, 8687463, 9553139 and 2 more].
trans-hex-2-enoyl-CoA is used to produce (S)-3-hydroxyhexanoyl-CoA [PMID 8012501, 8188243].
hexanoic acid is used to produce adenosine 5'-monophosphate, hexanoyl-CoA.
butyryl-CoA(4-) is used to produce 3-oxohexanoyl-CoA, Coenzyme A, crotonoyl-CoA.
Each of ACAA2, ACAT1 controls production of 3-oxohexanoyl-CoA, Coenzyme A, acetyl-CoA.
Each of ACADL, ACADS, ACADSB controls production of butyryl-CoA(4-), crotonoyl-CoA, trans-hex-2-enoyl-CoA.
ACADM controls production of crotonoyl-CoA, trans-hex-2-enoyl-CoA; butyryl-CoA(4-) [PMID 20195903, 20490924].
ACSS3 controls production of adenosine 5'-monophosphate, hexanoyl-CoA.
ECHS1 controls production of (R)-3-hydroxybutanoyl-CoA, crotonoyl-CoA, trans-hex-2-enoyl-CoA, water; (S)-3-hydroxyhexanoyl-CoA [PMID 13295248].
HADH controls production of (S)-3-hydroxyhexanoyl-CoA, NAD(+), NADH, acetoacetyl-CoA, hydron; 3-oxohexanoyl-CoA [PMID 8687463].
Each of HADHA, HADHB controls production of (S)-3-hydroxyhexanoyl-CoA, 3-oxohexanoyl-CoA, NAD(+), NADH, hydron.
HSD17B10 controls production of (S)-3-hydroxyhexanoyl-CoA, 3-oxohexanoyl-CoA, NAD(+), NADH, acetoacetyl-CoA, hydron.
Coenzyme A reacts with acetoacetyl-CoA, hexanoic acid.
acetyl-CoA reacts with butyryl-CoA(4-).
water reacts with crotonoyl-CoA, trans-hex-2-enoyl-CoA.
hydron reacts with 3-oxohexanoyl-CoA, NADH.
(R)-3-hydroxybutanoyl-CoA reacts with NAD(+).
NAD(+) reacts with (S)-3-hydroxyhexanoyl-CoA.
NADH reacts with 3-oxohexanoyl-CoA.
Each of ACADL, ACADM, ACADS, ACADSB controls transport of the chemical flavoprotein.

Genes (12): ACAA2, ACADL, ACADM, ACADS, ACADSB, ACAT1, ACSS3, ECHS1, HADH, HADHA, HADHB, HSD17B10
Small molecules (17): (R)-3-hydroxybutanoyl-CoA; (S)-3-hydroxyhexanoyl-CoA; 3-oxohexanoyl-CoA; Coenzyme A; NAD(+); NADH; acetoacetyl-CoA; acetyl-CoA; adenosine 5'-monophosphate; butyryl-CoA(4-); crotonoyl-CoA; flavoprotein; hexanoic acid; hexanoyl-CoA; hydron; trans-hex-2-enoyl-CoA; water

Pathway: Mitochondrial Beta-Oxidation of Short Chain Saturated Fatty Acids